Organism: Homo sapiens

Regulation collected from pathway and interaction resources:
BIRC6+RPS27A complex activates [this gene product] [SIGNOR; PMID 34199813]
BIRC6+UBA52 complex activates [this gene product] [SIGNOR; PMID 34199813]
BIRC6+UBB complex activates [this gene product] [SIGNOR; PMID 34199813]
BIRC6+UBC complex activates [this gene product] [SIGNOR; PMID 34199813]
RPS27A+UBE2A complex activates [this gene product] [SIGNOR; PMID 34199813]
RPS27A+UBE2B complex activates [this gene product] [SIGNOR; PMID 34199813]
RPS27A+UBE2C complex activates [this gene product] [SIGNOR; PMID 34199813]
RPS27A+UBE2D1 complex activates [this gene product] [SIGNOR; PMID 34199813]
RPS27A+UBE2D2 complex activates [this gene product] [SIGNOR; PMID 34199813]
RPS27A+UBE2D3 complex activates [this gene product] [SIGNOR; PMID 34199813]
RPS27A+UBE2D4 complex activates [this gene product] [SIGNOR; PMID 34199813]
RPS27A+UBE2E1 complex activates [this gene product] [SIGNOR; PMID 34199813]
RPS27A+UBE2E2 complex activates [this gene product] [SIGNOR; PMID 34199813]
RPS27A+UBE2E3 complex activates [this gene product] [SIGNOR; PMID 34199813]
RPS27A+UBE2G1 complex activates [this gene product] [SIGNOR; PMID 34199813]
RPS27A+UBE2G2 complex activates [this gene product] [SIGNOR; PMID 34199813]
RPS27A+UBE2H complex activates [this gene product] [SIGNOR; PMID 34199813]
RPS27A+UBE2I complex activates [this gene product] [SIGNOR; PMID 34199813]
RPS27A+UBE2J1 complex activates [this gene product] [SIGNOR; PMID 34199813]
RPS27A+UBE2J2 complex activates [this gene product] [SIGNOR; PMID 34199813]
RPS27A+UBE2K complex activates [this gene product] [SIGNOR; PMID 34199813]
RPS27A+UBE2L3 complex activates [this gene product] [SIGNOR; PMID 34199813]
RPS27A+UBE2L5 complex activates [this gene product] [SIGNOR; PMID 34199813]
RPS27A+UBE2L6 complex activates [this gene product] [SIGNOR; PMID 34199813]
RPS27A+UBE2M complex activates [this gene product] [SIGNOR; PMID 34199813]
RPS27A+UBE2N complex activates [this gene product] [SIGNOR; PMID 34199813]
RPS27A+UBE2NL complex activates [this gene product] [SIGNOR; PMID 34199813]
RPS27A+UBE2Q1 complex activates [this gene product] [SIGNOR; PMID 34199813]
RPS27A+UBE2Q2 complex activates [this gene product] [SIGNOR; PMID 34199813]
RPS27A+UBE2R2 complex activates [this gene product] [SIGNOR; PMID 34199813]
RPS27A+UBE2S complex activates [this gene product] [SIGNOR; PMID 34199813]
RPS27A+UBE2T complex activates [this gene product] [SIGNOR; PMID 34199813]
RPS27A+UBE2U complex activates [this gene product] [SIGNOR; PMID 34199813]
RPS27A+UBE2V1 complex activates [this gene product] [SIGNOR; PMID 34199813]
RPS27A+UBE2V2 complex activates [this gene product] [SIGNOR; PMID 34199813]
RPS27A+UBE2W complex activates [this gene product] [SIGNOR; PMID 34199813]
RPS27A+UBE2Z complex activates [this gene product] [SIGNOR; PMID 34199813]
UBA52+UBE2A complex activates [this gene product] [SIGNOR; PMID 34199813]
UBA52+UBE2B complex activates [this gene product] [SIGNOR; PMID 34199813]
UBA52+UBE2C complex activates [this gene product] [SIGNOR; PMID 34199813]
UBA52+UBE2D1 complex activates [this gene product] [SIGNOR; PMID 34199813]
UBA52+UBE2D2 complex activates [this gene product] [SIGNOR; PMID 34199813]
UBA52+UBE2D3 complex activates [this gene product] [SIGNOR; PMID 34199813]
UBA52+UBE2D4 complex activates [this gene product] [SIGNOR; PMID 34199813]
UBA52+UBE2E1 complex activates [this gene product] [SIGNOR; PMID 34199813]
UBA52+UBE2E2 complex activates [this gene product] [SIGNOR; PMID 34199813]
UBA52+UBE2E3 complex activates [this gene product] [SIGNOR; PMID 34199813]
UBA52+UBE2G1 complex activates [this gene product] [SIGNOR; PMID 34199813]
UBA52+UBE2G2 complex activates [this gene product] [SIGNOR; PMID 34199813]
UBA52+UBE2H complex activates [this gene product] [SIGNOR; PMID 34199813]
UBA52+UBE2I complex activates [this gene product] [SIGNOR; PMID 34199813]
UBA52+UBE2J1 complex activates [this gene product] [SIGNOR; PMID 34199813]
UBA52+UBE2J2 complex activates [this gene product] [SIGNOR; PMID 34199813]
UBA52+UBE2K complex activates [this gene product] [SIGNOR; PMID 34199813]
UBA52+UBE2L3 complex activates [this gene product] [SIGNOR; PMID 34199813]
UBA52+UBE2L5 complex activates [this gene product] [SIGNOR; PMID 34199813]
UBA52+UBE2L6 complex activates [this gene product] [SIGNOR; PMID 34199813]
UBA52+UBE2M complex activates [this gene product] [SIGNOR; PMID 34199813]
UBA52+UBE2N complex activates [this gene product] [SIGNOR; PMID 34199813]
UBA52+UBE2NL complex activates [this gene product] [SIGNOR; PMID 34199813]
UBA52+UBE2Q1 complex activates [this gene product] [SIGNOR; PMID 34199813]
UBA52+UBE2Q2 complex activates [this gene product] [SIGNOR; PMID 34199813]
UBA52+UBE2R2 complex activates [this gene product] [SIGNOR; PMID 34199813]
UBA52+UBE2S complex activates [this gene product] [SIGNOR; PMID 34199813]
UBA52+UBE2T complex activates [this gene product] [SIGNOR; PMID 34199813]
UBA52+UBE2U complex activates [this gene product] [SIGNOR; PMID 34199813]
UBA52+UBE2V1 complex activates [this gene product] [SIGNOR; PMID 34199813]
UBA52+UBE2V2 complex activates [this gene product] [SIGNOR; PMID 34199813]
UBA52+UBE2W complex activates [this gene product] [SIGNOR; PMID 34199813]
UBA52+UBE2Z complex activates [this gene product] [SIGNOR; PMID 34199813]
UBB+UBE2A complex activates [this gene product] [SIGNOR; PMID 34199813]
UBB+UBE2B complex activates [this gene product] [SIGNOR; PMID 34199813]
UBB+UBE2C complex activates [this gene product] [SIGNOR; PMID 34199813]
UBB+UBE2D1 complex activates [this gene product] [SIGNOR; PMID 34199813]
UBB+UBE2D2 complex activates [this gene product] [SIGNOR; PMID 34199813]
UBB+UBE2D3 complex activates [this gene product] [SIGNOR; PMID 34199813]
UBB+UBE2D4 complex activates [this gene product] [SIGNOR; PMID 34199813]
UBB+UBE2E1 complex activates [this gene product] [SIGNOR; PMID 34199813]
UBB+UBE2E2 complex activates [this gene product] [SIGNOR; PMID 34199813]
UBB+UBE2E3 complex activates [this gene product] [SIGNOR; PMID 34199813]
UBB+UBE2G1 complex activates [this gene product] [SIGNOR; PMID 34199813]
UBB+UBE2G2 complex activates [this gene product] [SIGNOR; PMID 34199813]
UBB+UBE2H complex activates [this gene product] [SIGNOR; PMID 34199813]
UBB+UBE2I complex activates [this gene product] [SIGNOR; PMID 34199813]
UBB+UBE2J1 complex activates [this gene product] [SIGNOR; PMID 34199813]
UBB+UBE2J2 complex activates [this gene product] [SIGNOR; PMID 34199813]
UBB+UBE2K complex activates [this gene product] [SIGNOR; PMID 34199813]
UBB+UBE2L3 complex activates [this gene product] [SIGNOR; PMID 34199813]
UBB+UBE2L5 complex activates [this gene product] [SIGNOR; PMID 34199813]
UBB+UBE2L6 complex activates [this gene product] [SIGNOR; PMID 34199813]
UBB+UBE2M complex activates [this gene product] [SIGNOR; PMID 34199813]
UBB+UBE2N complex activates [this gene product] [SIGNOR; PMID 34199813]
UBB+UBE2NL complex activates [this gene product] [SIGNOR; PMID 34199813]
UBB+UBE2Q1 complex activates [this gene product] [SIGNOR; PMID 34199813]
UBB+UBE2Q2 complex activates [this gene product] [SIGNOR; PMID 34199813]
UBB+UBE2R2 complex activates [this gene product] [SIGNOR; PMID 34199813]
UBB+UBE2S complex activates [this gene product] [SIGNOR; PMID 34199813]
UBB+UBE2T complex activates [this gene product] [SIGNOR; PMID 34199813]
UBB+UBE2U complex activates [this gene product] [SIGNOR; PMID 34199813]
UBB+UBE2V1 complex activates [this gene product] [SIGNOR; PMID 34199813]
UBB+UBE2V2 complex activates [this gene product] [SIGNOR; PMID 34199813]
UBB+UBE2W complex activates [this gene product] [SIGNOR; PMID 34199813]
UBB+UBE2Z complex activates [this gene product] [SIGNOR; PMID 34199813]
UBC+UBE2A complex activates [this gene product] [SIGNOR; PMID 34199813]
UBC+UBE2B complex activates [this gene product] [SIGNOR; PMID 34199813]
UBC+UBE2C complex activates [this gene product] [SIGNOR; PMID 34199813]
UBC+UBE2D1 complex activates [this gene product] [SIGNOR; PMID 34199813]
UBC+UBE2D2 complex activates [this gene product] [SIGNOR; PMID 34199813]
UBC+UBE2D3 complex activates [this gene product] [SIGNOR; PMID 34199813]
UBC+UBE2D4 complex activates [this gene product] [SIGNOR; PMID 34199813]
UBC+UBE2E1 complex activates [this gene product] [SIGNOR; PMID 34199813]
UBC+UBE2E2 complex activates [this gene product] [SIGNOR; PMID 34199813]
UBC+UBE2E3 complex activates [this gene product] [SIGNOR; PMID 34199813]
UBC+UBE2G1 complex activates [this gene product] [SIGNOR; PMID 34199813]
UBC+UBE2G2 complex activates [this gene product] [SIGNOR; PMID 34199813]
UBC+UBE2H complex activates [this gene product] [SIGNOR; PMID 34199813]
UBC+UBE2I complex activates [this gene product] [SIGNOR; PMID 34199813]
UBC+UBE2J1 complex activates [this gene product] [SIGNOR; PMID 34199813]
UBC+UBE2J2 complex activates [this gene product] [SIGNOR; PMID 34199813]
UBC+UBE2K complex activates [this gene product] [SIGNOR; PMID 34199813]
UBC+UBE2L3 complex activates [this gene product] [SIGNOR; PMID 34199813]
UBC+UBE2L5 complex activates [this gene product] [SIGNOR; PMID 34199813]
UBC+UBE2L6 complex activates [this gene product] [SIGNOR; PMID 34199813]
UBC+UBE2M complex activates [this gene product] [SIGNOR; PMID 34199813]
UBC+UBE2N complex activates [this gene product] [SIGNOR; PMID 34199813]
UBC+UBE2NL complex activates [this gene product] [SIGNOR; PMID 34199813]
UBC+UBE2Q1 complex activates [this gene product] [SIGNOR; PMID 34199813]
UBC+UBE2Q2 complex activates [this gene product] [SIGNOR; PMID 34199813]
UBC+UBE2R2 complex activates [this gene product] [SIGNOR; PMID 34199813]
UBC+UBE2S complex activates [this gene product] [SIGNOR; PMID 34199813]
UBC+UBE2T complex activates [this gene product] [SIGNOR; PMID 34199813]
UBC+UBE2U complex activates [this gene product] [SIGNOR; PMID 34199813]
UBC+UBE2V1 complex activates [this gene product] [SIGNOR; PMID 34199813]
UBC+UBE2V2 complex activates [this gene product] [SIGNOR; PMID 34199813]
UBC+UBE2W complex activates [this gene product] [SIGNOR; PMID 34199813]
UBC+UBE2Z complex activates [this gene product] [SIGNOR; PMID 34199813]
E2F4 (Transcription factor E2F4) regulates transcription of [this gene product] [HTRIdb; PMID 17531812]
Binding partners, no direction known: CCNB1 [HPRD, Lit-BM-17, SPIKE; PMID 12612082]; [this gene product] [HINT, HPRD, IntAct; PMID 12612082, 16189514, 25416956, 31515488]; UBE2L3 [HPRD, Lit-BM-17, SPIKE; PMID 12612082]

Intercellular roles and location: intracellular

Target: CCNB1IP1
Identifier: Q9NPC3
Protein name: E3 ubiquitin-protein ligase CCNB1IP1